Dopamine D5-receptor agonist
KEGG drug group DG01471

[Class]
Neuropsychiatric agent
DG01472  Dopamine agonist

[Members]
Dopamine
D07870  Dopamine (INN)
D00633  Dopamine hydrochloride (JP17/USP)  <JP/US>
Dopexamine
D03891  Dopexamine (USAN/INN)
D03892  Dopexamine hydrochloride (USAN)
D00059  Levodopa (JP17/USP/INN)  <JP/US>
